Pathway figure: Development of a customised data management system for a COVID-19-adapted colorectal cancer pathway
Paper: Development of a customised data management system for a COVID-19-adapted colorectal cancer pathway. Janice Miller, et al. BMJ Health Care Inform. 2021;28(1):e100307. PMC8275356, F1

Caption: NHS Lothian Covid-adapted triage pathway. *order CT chest/abdomen/pelvis. CT: computed tomography scan, IDA: iron deficiency anaemia, IBD: inflammatory bowel disease, COBH: change of bowel habit, qFIT: quantitative faecal immunochemical test, OPD: outpatients department, USOC: urgent suspected of cancer.
